Endosulfan
organism not stated, Comparative Toxicogenomics Database, MeSH D004726

Endosulfan results in decreased activity of protein:
- ACHE (PMID 21251949)

Endosulfan results in increased activity of protein:
- CYP2B6 (PMID 17936932)

Endosulfan results in increased expression of protein:
- DDIT3 (PMID 20625822)

Endosulfan results in decreased expression of:
- GSR (PMID 7900959)

Effects on cell and tissue processes:
- Endosulfan results in decreased embryo implantation, in Uterus (PMID 28559116)
